Organism: Homo sapiens

Receptors in cell-cell communication lists:
- GPC4 (Glypican-4): listed by NicheNet v1; predicted
- NRP1 (Neuropilin-1): listed by NicheNet v1; predicted

Ligand: FBRS
Protein name: Probable fibrosin-1